IKZF1 (Homo sapiens): relations recorded in PhosphoSitePlus

IKZF1 has its phosphorylation controlled by BTK [PMID 23977012]; SYK [PMID 19690332, 22115753, 23071339, 23186163, 23749302, 24667141 and 1 more].